Target: WIPI1
Organism: Homo sapiens
Identifier: Q5MNZ9
Protein name: WD repeat domain phosphoinositide-interacting protein 1

Regulation collected from pathway and interaction resources:
AR (Androgen receptor) acts on WIPI1 [ARN, HPRD; PMID 15602573]
ESR1 (Estrogen receptor) acts on WIPI1 [ARN, HPRD; PMID 15602573]
ESR2 (Estrogen receptor beta) acts on WIPI1 [ARN, HPRD; PMID 15602573]
FOXP3 (Forkhead box protein P3) regulates transcription of WIPI1 [HTRIdb; PMID 20554955]
Binding partners, no direction known: ATG2A [SPIKE; PMID 20562859]; KCTD15 [HPRD, SPIKE; PMID 16169070]; LGALS7 [SPIKE; PMID 20562859]; PKP1 [SPIKE; PMID 20562859]; PPA1 [HPRD, SPIKE; PMID 16169070]

Intercellular roles and location: intracellular